(R)-mevalonate biosynthesis in Pyrococcus horikoshii (strain ATCC 700860 / DSM 12428 / JCM 9974 / NBRC 100139 / OT-3)

Class: Metabolic intermediate biosynthesis

Sub-pathway: (R)-mevalonate from acetyl-CoA
Step 2 of 3: Hydroxymethylglutaryl-CoA synthase, gene PH0677, UniProt O58410, EC 2.3.3.10
  acetoacetyl-CoA + acetyl-CoA + H2O => (3S)-3-hydroxy-3-methylglutaryl-CoA + CoA + H(+) [RHEA:10188]
  Function: Catalyzes the condensation of acetyl-CoA with acetoacetyl-CoA to form 3-hydroxy-3-methylglutaryl-CoA (HMG-CoA). Functions in the mevalonate (MVA) pathway leading to isopentenyl diphosphate (IPP), a key precursor for the biosynthesis of isoprenoid compounds that are building blocks of archaeal membrane lipids.
  Evidence for the pathway: by sequence model
Step 3 of 3: 3-hydroxy-3-methylglutaryl-coenzyme A reductase, gene hmgA (PH1805), UniProt O59469, EC 1.1.1.34
  (R)-mevalonate + 2 NADP(+) + CoA = (3S)-3-hydroxy-3-methylglutaryl-CoA + 2 NADPH + 2 H(+) [RHEA:15989]
